EC 3.4.11.9: Xaa-Pro aminopeptidase (BRENDA) (part 3 of 7)
Reaction: release of any N-terminal amino acid, including proline, that is linked to proline, even from a dipeptide or tripeptide

Activators (+):
- activation of the enzyme is observed after processing at 100-200 MPa and 20-30°C; Streptococcus thermophilus [Giannoglou 2018]
- women on the oral contraceptive pill have higher age-adjusted plasma AP-P compared to women not on the oral contraceptive pill or males; Homo sapiens [La Corte 2008]
- 4-chloromercuribenzoate (slight activation at 0.1 mM); Aspergillus oryzae [Matsushita-Morita 2017]
- 4-chloromercuriphenyl sulfonic acid (inhibits hydrolysis of Gly-Pro-Hyp, activates hydrolysis of bradykinin); Sus scrofa [Lloyd 1996]
- aminoguanidine (reactivates enzyme mutant R353); Homo sapiens [Chang 2018]
- bacitracin (slight activation at 0.1 mM); Aspergillus oryzae [Matsushita-Morita 2017]
- bestatin (slight activation at 0.1 mM); Aspergillus oryzae [Matsushita-Morita 2017]
- glutathione (activates the enzyme in presence of Mn2+ or Co2+, and slightly in presence of Zn2+); Homo sapiens [Cottrell 2000a]
- guanidine hydrochloride (strongly reactivates enzyme mutant R353 at 0.1-10 mM, approximately 90% of the activity lost in theR535A hcAMPP mutant is regained in the presence of 30 mM guanidine hydrochloride. It has neither an observable rescue effect on wild-type hcAMPP nor on the Y527F mutant); Homo sapiens [Chang 2018]
- methylguanidine (reactivates enzyme mutant R353); Homo sapiens [Chang 2018]
- N-ethyl-guanidine (reactivates enzyme mutant R353); Homo sapiens [Chang 2018]
- progesterone (exposure of HepG2 cells to 0.001 mM progesterone results in a significant increase in the AP-P activity of cell lysates); Homo sapiens [La Corte 2008]

Inhibitors (-):
- more intense processing conditions, above 100-200 MPa and 20-30°C, lead to enzyme inactivation with PepX HP-induced conformational changes, investigated by circular dichroism spectroscopy, kinetic analysis, overview; Streptococcus thermophilus [Giannoglou 2018]
- no inhibition by 4-(2-aminoethyl)benzensulfonylfluoride, tosyl lysyl chloromethyl ketone, and tosyl phenylalanyl chloromethyl ketone; Aspergillus oryzae [Matsushita-Morita 2017]
- no significant inhibition by amastatin and enalaprilat; Homo sapiens [Cottrell 2000a]
- not inhibitory: L-Ala-(N-methyl)-L-Ala-L-Ala, L-Ala-L-Ala-L-Ala; Escherichia coli [Graham 2006]
- not inhibitory: bestatin, phosphoamidon; Homo sapiens [Molinaro 2005]
- (2R,3R)-(2-hydroxy-3-amino-4-phenyl-butanoic acid)-thiazolidide; Escherichia coli, Rattus norvegicus [St๖ckel 1997]
- (2R,3R)-3-amino-1-oxo-4-phenyl-1-(1,3-thiazolidin-3-yl)butan-2-ol; Escherichia coli, Rattus norvegicus [Stockel-Maschek 2005]
- (2R,3R)-3-amino-2-hydroxy-4-phenylbutanoyl-L-Pro; Escherichia coli, Rattus norvegicus [Stockel-Maschek 2005]
- (2R,3S)-(2-hydroxy-3-amino-4-phenyl-butanoic acid)-thiazolidide; Escherichia coli, Rattus norvegicus [St๖ckel 1997]
- (2R,3S)-3-amino-1-oxo-4-phenyl-1-(1,3-thiazolidin-3-yl)butan-2-ol; Escherichia coli, Rattus norvegicus [Stockel-Maschek 2005]
- (2R,3S)-3-amino-2-hydroxy-4-phenylbutanoyl-L-Pro; Escherichia coli, Rattus norvegicus [Stockel-Maschek 2005]
- (2S,3R)-(2-hydroxy-3-amino-4-phenyl-butanoic acid)-Pro-methyl ester; Escherichia coli, Rattus norvegicus [St๖ckel 1997]
- (2S,3R)-(2-hydroxy-3-amino-4-phenyl-butanoic acid)-Pro-Phe-methyl ester; Escherichia coli, Rattus norvegicus [St๖ckel 1997]
- (2S,3R)-(2-hydroxy-3-amino-4-phenyl-butanoic acid)-thiazolidide; Escherichia coli, Rattus norvegicus [St๖ckel 1997]
- (2S,3R)-(2-hydroxy-3-amino-5-methylhexanoic acid)-thiazolidide; Escherichia coli, Rattus norvegicus [St๖ckel 1997]
- (2S,3R)-2-hydroxy-3-amino-4-phenyl-butanoic acid pyrrolidide; Escherichia coli, Rattus norvegicus [St๖ckel 1997]
- (2S,3R)-3-amino-1-oxo-4-phenyl-1-(1,3-thiazolidin-3-yl)butan-2-ol; Escherichia coli, Rattus norvegicus [Stockel-Maschek 2005]
- (2S,3R)-3-amino-2-hydroxy-4-phenylbutanoyl pyrrolidide; Escherichia coli, Rattus norvegicus [Stockel-Maschek 2005]
- (2S,3R)-3-amino-2-hydroxy-4-phenylbutanoyl-L-Pro; Escherichia coli, Rattus norvegicus [Stockel-Maschek 2005]
- (2S,3R)-3-amino-2-hydroxy-4-phenylbutanoyl-L-Pro-L-Phe-OMe; Escherichia coli, Rattus norvegicus [Stockel-Maschek 2005]
- (2S,3R)-3-amino-2-hydroxy-4-phenylbutanoyl-L-Pro-OMe; Escherichia coli, Rattus norvegicus [Stockel-Maschek 2005]
- (2S,3R)-3-amino-2-hydroxy-5-methylhexanoyl-thiazolidide; Escherichia coli, Rattus norvegicus [Stockel-Maschek 2005]
- (2S,3R)-3-amino-5-methyl-1-oxo-1-(1,3-thiazolidin-3-yl)hexan-2-ol; Escherichia coli, Rattus norvegicus [Stockel-Maschek 2005]
- (2S,3S)-(2-hydroxy-3-amino-4-phenyl-butanoic acid)-Pro-methyl ester; Escherichia coli, Rattus norvegicus [St๖ckel 1997]
- (2S,3S)-3-amino-2-hydroxy-4-phenylbutanoyl-L-Pro-OMe; Escherichia coli, Rattus norvegicus [Stockel-Maschek 2005]
- 1,10-phenanthroline; Rattus norvegicus, Cavia porcellus, Lactococcus lactis, Sus scrofa, Bos taurus, Caenorhabditis elegans, Lactococcus lactis subsp. lactis, Streptomyces lavendulae [Lasch 1988, Ryan 1992, Mc Donnell 1997, Orawski 1995, Hooper 1990, Harbeck 1991, Orawski 1987, Vanhoof 1992, Matsumoto 1995, Laurent 2001, Stressler 2012, Nandan 2014]
- 1,10-phenanthroline (50% inhibition at 0.01 mM); Homo sapiens [Molinaro 2005]
- 1,10-phenanthroline (50% inhibition at 0.036 mM); Solanum lycopersicum [Hauser 2001]
- 1,10-phenanthroline (complete inhibition at 0.1 mM); Homo sapiens [Cottrell 2000a]
- 1,10-phenanthroline (complete inhibition at 5.0 mM); Synechocystis sp. PCC 6803 [Baik 2018]
- 2-hydroxy-3-aminoacyl-Pro-OH dipeptides (slow-binding inhibitors); Escherichia coli, Rattus norvegicus [St๖ckel 1997]
- 2-mercaptoethanol; Rattus norvegicus, Cavia porcellus, Sus scrofa, Bos taurus, Aspergillus oryzae [Lasch 1988, Ryan 1992, Orawski 1995, Hooper 1990, Simmons 1992, Orawski 1987, Matsushita-Morita 2017]
- 2-mercaptoethanol (50% inhibition at 0.043 mM); Solanum lycopersicum [Hauser 2001]
- 2-mercaptomethyl-3-guanidinoethylthiopropanoic acid; Cavia porcellus, Rattus norvegicus [Ryan 1992, Orawski 1995]
- 4-chloromercuriphenyl sulfonic acid; Rattus norvegicus, Sus scrofa [Orawski 1995, Hooper 1990]
- 4-chloromercuriphenyl sulfonic acid (inhibits cleavage of Arg-Pro-Pro); Bos taurus [Orawski 1987]
- 4-chloromercuriphenyl sulfonic acid (inhibits hydrolysis of Gly-Pro-Hyp, activates hydrolysis of bradykinin); Sus scrofa [Lloyd 1996]
- 4-hydroxymercuribenzenesulfonate; Sus scrofa [Hooper 1990]
- 4-hydroxymercuribenzoate; Sus scrofa, Rattus norvegicus [Hooper 1990, Harbeck 1991]
- 4-hydroxymercuribenzoate (partial); Cavia porcellus [Ryan 1992]
- 8-hydroxyquinoline; Lactococcus lactis [Mc Donnell 1997]
- acetyl-Phe(NO2)-Pro-Pro-HN-CH2-CH2-NH-2-aminobenzoyl (0.5 mM, 30% inhibition of hydrolysis of (4-nitr)Phe-Pro-Pro-HN-CH2-CH2-NH-o-aminobenzoyl); Escherichia coli [Fleminger 1982]
- amastatin; Lactococcus lactis, Rattus norvegicus, Bos taurus [Mc Donnell 1997, Harbeck 1991, Orawski 1987]
- antipain; Escherichia coli [Yoshimoto 1988b]
- Aprotinin; Rattus norvegicus [Harbeck 1991]
- Aprotinin (slight); Bos taurus [Vanhoof 1992]
- apstatin; Rattus norvegicus, Caenorhabditis elegans, Saccharomyces cerevisiae [Orawski 1995, Laurent 2001, Singh 2019]
- apstatin (50% inhibition at 0.0023 mM); Homo sapiens [Molinaro 2005]
- apstatin (92% inhibition at 0.01 mM, enzyme binding structure modeling, molecular interactions between APP-1 and the ligand, overview. Comparison between Caenorhabditis elegans APP-1-apstatin structure and Escherichia coli APP-1-apstatin structure); Caenorhabditis elegans [Iyer 2015]
- apstatin (a APP inhibitor); Plasmodium falciparum [Drinkwater 2016]
- apstatin (binds to the active site with its N-terminal amino group coordinated to one of the two Mn(II) ions at the metal center); Escherichia coli [Graham 2004]
- apstatin (complete inhibition at 0.1 mM); Homo sapiens [Cottrell 2000a]
- apstatin (selective for aminopeptidase P); Rattus norvegicus [Wolfrum 2001]
- apstatin (specific inhibitor, in vivo); Homo sapiens [Kim 2000]
- Arg-Pro (substrate inhibition at concentrations above 3 mM); Aspergillus oryzae [Matsushita-Morita 2017]
- Ba2+; Lactococcus lactis [Mc Donnell 1997]
- Ba2+ (slight inhibition at 1-5 mM); Synechocystis sp. PCC 6803 [Baik 2018]
- bestatin; Saccharomyces cerevisiae, Lactococcus lactis, Sus scrofa, Rattus norvegicus, Toxoplasma gondii [Achstetter 1983, Mc Donnell 1997, Hooper 1990, Harbeck 1991, Matsumoto 1995, Yang 2016]
- bestatin (50% inhibition at 0.1 mM); Synechocystis sp. PCC 6803 [Baik 2018]
- bestatin (competitive); Rattus norvegicus [Lasch 1988]
- bradykinin; Cavia porcellus [Ryan 1992]
- bradykinin (hydrolysis of Gly-Pro-Hyp); Sus scrofa [Lloyd 1996]
- Ca2+ (1 mM CaCl2, 27% inhibition); Rattus norvegicus [Harbeck 1991]
- Ca2+ (83.1% inhibition at 1 mM); Homo sapiens [Cottrell 2000a]
- Ca2+ (activates the enzyme at concentrations of 0.01-0.1 mM with substrate substance P, inhibits above 1 mM); Drosophila melanogaster [Kulkarni 2002]
- Ca2+ (only inhibits Mn2+-activated enzyme); Bos taurus [Vanhoof 1992]
- Ca2+ (slight inhibition at 1-5 mM); Synechocystis sp. PCC 6803 [Baik 2018]
- Ca2+ (stimulation of enzyme activity at 0.4 mM, inhibition at 4 mM); Solanum lycopersicum [Hauser 2001]
- captopril; Cavia porcellus, Saccharomyces cerevisiae, Rattus norvegicus [Ryan 1992, Achstetter 1983, Orawski 1995]
- Cd2+; Rattus norvegicus, Bos taurus [Harbeck 1991, Vanhoof 1992]
- Cd2+ (complete inhibition at 0.01-5.0 mM); Synechocystis sp. PCC 6803 [Baik 2018]
- CH3HgCl; Escherichia coli [Yoshimoto 1988b]
- cilazaprilat (inhibits hydrolysis of Gly-Pro-Hyp, Gly-Pro-4-methyl-7-coumarylamide, substance P, and beta-casomorphin. Weak inhibition of hydrolysis of Arg-Pro-Pro. No effect on hydrolysis of bradykinin); Sus scrofa [Lloyd 1996]
- Co2+ (1 mM CoCl2, 90% inhibition); Rattus norvegicus [Harbeck 1991]
- Co2+ (1.5 mM CoCl2, complete inhibition); Rattus norvegicus [Orawski 1995]
- Co2+ (activates the enzyme at concentrations of 0.01-0.1 mM with substrate substance P, inhibits above 1 mM); Drosophila melanogaster [Kulkarni 2002]
- Co2+ (inhibitory at 1 mM); Homo sapiens [Cottrell 2000a]
- Co2+ (only inhibits Mn2+-activated enzyme); Bos taurus [Vanhoof 1992]
- Co2+ (stimulation of enzyme activity at 0.4 mM, inhibition at 4 mM); Solanum lycopersicum [Hauser 2001]
- Co2+ (stimulatory at 0.01 mM, inhibitory above 0.1 mM); Caenorhabditis elegans [Laurent 2001]
- Co2+ (strong activation at 0.01-1.0 mM, inhibitory at 10 mM); Aspergillus oryzae [Matsushita-Morita 2017]
- Cr6+ (CrVI, a heavy metal endocrine-disrupting chemical industrially widely used, gestational exposure to CrVI increases germ cell/oocyte apoptosis and advance germ cell nest (GCN) breakdown. CrVI increases X-prolyl aminopeptidase (Xpnpep) 2 (a marker for premature ovarian failure in humans) during germ cell nest (GCN) breakdown, it decreases Xpnpep2 during postnatal follicle development, and increases colocalization of Xpnpep2 with collagens Col3 and Col4. Phenotype, overview); Rattus norvegicus [Banu 2015]
- Cu2+; Cavia porcellus, Bos taurus [Ryan 1992, Vanhoof 1992]
- Cu2+ (0.04-4.0 mM 4CuCl2); Sus scrofa [Hooper 1990]
- Cu2+ (56% inhibition at 0.1 mM); Drosophila melanogaster [Kulkarni 2002]
- Cu2+ (complete inhibition at 1 mM); Homo sapiens [Cottrell 2000a]
- Cu2+ (complete inhibition at 4 mM); Solanum lycopersicum [Hauser 2001]
- Cu2+ (inhibitory effect at 1 mM); Plasmodium falciparum [Ragheb 2009]
- diethyldicarbonate (50% inhibition at 0.011 mM); Solanum lycopersicum [Hauser 2001]
- diisopropylphosphofluoridate; Bos taurus [Orawski 1987]
- dithioerythritol; Rattus norvegicus [Lasch 1988]
- dithiothreitol; Rattus norvegicus, Sus scrofa, Homo sapiens [Orawski 1995, Hooper 1990, Cottrell 2000a]
- DTT; Streptomyces lavendulae, Aspergillus oryzae [Nandan 2014, Matsushita-Morita 2017]
- EDTA; Escherichia coli, Rattus norvegicus, Cavia porcellus, Saccharomyces cerevisiae, Lactococcus lactis, Bos taurus, Sus scrofa, Caenorhabditis elegans, Lactococcus lactis subsp. lactis, Streptomyces lavendulae, Pseudomonas aeruginosa [Yoshimoto 1988a, Yoshimoto 1988b, Lasch 1988, Ryan 1992, Achstetter 1983, Mc Donnell 1997, Fleminger 1982, Orawski 1995, Hooper 1990, Harbeck 1991, Vanhoof 1992, Matsumoto 1995, Laurent 2001, Stressler 2012, Nandan 2014, Singh 2019, Peng 2017]
- EDTA (0.1-1 mM, completely); Escherichia coli [Yaron 1968]
- EDTA (10 mM EDTA inhibits enzyme activity to 0.26 times of the control level); Aspergillus oryzae [Matsushita-Morita 2017]
- EDTA (49% inhibition at 1 mM); Homo sapiens [Cottrell 2000a]
- EDTA (50% inhibition at 0.34 m); Solanum lycopersicum [Hauser 2001]
- EDTA (80% inhibition at 0.1 mM); Drosophila melanogaster [Kulkarni 2002]
- EDTA (90% inhibition at 0.1 mM); Synechocystis sp. PCC 6803 [Baik 2018]
- EDTA (reactivation by Mn2+, Co2+, Cd2+, or Ni2+); Escherichia coli [Yaron 1970]
- EDTA (the activity of the enzyme drops to 10% after treatment with 50 mM EDTA); Homo sapiens [Li 2008]
- EGTA; Sus scrofa, Rattus norvegicus [Hooper 1990, Harbeck 1991]
- enalapril (significant inhibition after repeated oral dosage); Mus musculus [Sakamoto 2005]
- enalaprilat (inhibition only in presence of Mn2+); Rattus norvegicus [Orawski 1995]
- enaprilat (inhibits hydrolysis of Gly-Pro-Hyp, Gly-Pro-4-methylcoumarin 7-amide, substance P, and beta-casomorphin. Weak inhibition of hydrolysis of Arg-Pro-Pro. No effect on hydrolysis of bradykinin); Sus scrofa [Lloyd 1996]
- Fe2+ (slight activation at 0.05 mM, complete inhibition at 1 mM); Aspergillus oryzae [Matsushita-Morita 2017]
- glutathione (10% inhibition at 1 mM in absence of cations); Homo sapiens [Cottrell 2000a]
- Hg2+; Cavia porcellus, Rattus norvegicus, Bos taurus [Ryan 1992, Harbeck 1991, Vanhoof 1992]
- hydrazine (inactivates wild-type hcAMPP and R535A mutant enzymes); Homo sapiens [Chang 2018]
- iodoacetate; Rattus norvegicus [Harbeck 1991]
- L-Ala-(N-methyl)L-Ala-L-Ala (competitive); Escherichia coli [Graham 2006]
- L-Ala-L-Ala-L-Ala (competitive); Escherichia coli [Graham 2006]
- L-Ala-L-Pro-L-Ala (competitive; competitive, 50% inhibition at 0.22 mM); Escherichia coli [Graham 2006]
- L-Pro-L-Leu (product inhibition, a third metal binding site is formed by two conserved His-residues and L-Pro-L-Leu); Escherichia coli [Graham 2005]
- Leu-Pro (substrate inhibition at concentrations above 4 mM); Aspergillus oryzae [Matsushita-Morita 2017]
- Mg2+ (38.2% inhibition at 1 mM); Homo sapiens [Cottrell 2000a]
- Mg2+ (activates the enzyme at concentrations of 0.01-0.1 mM with substrate substance P, inhibits above 1 mM); Drosophila melanogaster [Kulkarni 2002]
- Mg2+ (slight inhibition at 1-5 mM); Synechocystis sp. PCC 6803 [Baik 2018]
- Mn2+; Caenorhabditis elegans [Laurent 2001]
- Mn2+ (0.01 M); Cavia porcellus [Ryan 1992]
- Mn2+ (above 4 mM); Sus scrofa [Hooper 1990]
- Mn2+ (above, 0.01 mM, hydrolysis of bradykinin and Arg-Pro-Pro); Sus scrofa [Lloyd 1996]
- Mn2+ (activates at up to 5 mM, a trimetal manganese cluster is observed at the active site involving residues Asp260, Asp271, Glu384, Glu408, and His354, elucidating the binding structure and mechanism of inhibition by metal ions. Inhibitory at 8-15 mM. There is a Mn2+ ion concentration-dependent activity regulation pattern); Pseudomonas aeruginosa [Peng 2017]
- Mn2+ (activates the enzyme at concentrations of 0.01-0.1 mM with substrate substance P, inhibits above 1 mM with substrates substance P and bradykinin); Drosophila melanogaster [Kulkarni 2002]
- N-[1-(R,S)-carboxy-(2-phenylethyl)]-thiopropanoic acid; Rattus norvegicus [Orawski 1995]
- N-benzyloxycarbonyl-Pro-prolinal; Bos taurus [Vanhoof 1992]
- NaCl (2 M, complete inhibition); Rattus norvegicus [Orawski 1995]
- NaCl (above 0.25 M); Bos taurus [Simmons 1992]
- NaCl (activates the wild-type enzyme at 160 mM, inhibits the enzyme mutant R353A at 160 mM); Homo sapiens [Chang 2018]
- NEM; Rattus norvegicus [Harbeck 1991]
- NEM (50% inhibition at 0.079 mM); Solanum lycopersicum [Hauser 2001]
- Ni2+; Cavia porcellus, Pseudomonas aeruginosa, Aspergillus oryzae [Ryan 1992, Peng 2017, Matsushita-Morita 2017]
- Ni2+ (0.04-4.0 mM NiCl2); Sus scrofa [Hooper 1990]
- Ni2+ (93.5% inhibition at 1 mM); Homo sapiens [Cottrell 2000a]
- Ni2+ (complete inhibition at 0.001 mM); Drosophila melanogaster [Kulkarni 2002]
- Ni2+ (inhibitory effect at 1 mM); Plasmodium falciparum [Ragheb 2009]
- nitrilotriacetic acid; Saccharomyces cerevisiae [Achstetter 1983]
- Pb2+; Cavia porcellus, Rattus norvegicus [Ryan 1992, Harbeck 1991]
- PCMB; Bos taurus [Vanhoof 1992]
- PCMB (inhibits cleavage of Arg-Pro-Pro); Bos taurus [Orawski 1987]
- PCMB (partial); Escherichia coli [Yoshimoto 1988a, Yoshimoto 1988b]
- pefabloc; Ustilago maydis [Juarez-Montiel 2014]
- pepstatin A (complete inhibition at 0.1-5.0 mM); Synechocystis sp. PCC 6803 [Baik 2018]
- Peptides with N-terminal Pro (product inhibition); Escherichia coli [Yaron 1970]
- phenylmethylsulfonyl fluoride; Cavia porcellus, Rattus norvegicus, Ustilago maydis [Ryan 1992, Matsumoto 1995, Juarez-Montiel 2014]
- phosphoramidon; Cavia porcellus [Ryan 1992]
- PMSF; Streptomyces lavendulae [Nandan 2014]
- PMSF (60% inhibition at 5.0 mM); Synechocystis sp. PCC 6803 [Baik 2018]
- Pro-Gly-Pro; Escherichia coli [Fleminger 1982]
- Pro-HN-CH2-CH2-NH-2-aminobenzoyl; Bos taurus, Homo sapiens [Fleminger 1982]
- Pro-HN-CH2-CH2-NH-2-aminobenzoyl (0.01 mM, complete inhibition of hydrolysis of (4-nitro)Phe-Pro-Pro-HN-CH2-CH2-NH-2-aminobenzoyl); Escherichia coli [Fleminger 1982]
- Pro-Pro-Ala; Escherichia coli [Fleminger 1982]
- puromycin; Rattus norvegicus [Harbeck 1991]
- ramiprilat (inhibition only in presence of Mn2+); Rattus norvegicus [Orawski 1995]
- ramiprilat (inhibits hydrolysis of Gly-Pro-Hyp, Gly-Pro-4-methylcoumarin 7-amide, substance P or beta-casomorphin. Weak inhibition of hydrolysis of Arg-Pro-Pro. No effect on hydrolysis of bradykinin); Sus scrofa [Lloyd 1996]
- Ser-Pro (substrate inhibition at concentrations above 10 mM); Aspergillus oryzae [Matsushita-Morita 2017]
- Tyr-Ala-Ala; Saccharomyces cerevisiae [Singh 2019]
- Zn2+; Cavia porcellus, Bos taurus, Caenorhabditis elegans [Ryan 1992, Vanhoof 1992, Laurent 2001]
- Zn2+ (0.04-4.0 mM ZnCl2); Sus scrofa [Hooper 1990]
- Zn2+ (1 mM ZnSO4, 96% inhibition); Rattus norvegicus [Harbeck 1991]
- Zn2+ (10 mM, complete inhibition); Rattus norvegicus [Orawski 1995]
- Zn2+ (complete inhibition at 0.001 mM); Drosophila melanogaster [Kulkarni 2002]
- Zn2+ (complete inhibition at 0.01-5.0 mM); Synechocystis sp. PCC 6803 [Baik 2018]
- Zn2+ (complete inhibition at 0.1 mM); Homo sapiens [Cottrell 2000a]
- Zn2+ (complete inhibition at 1 mM); Aspergillus oryzae [Matsushita-Morita 2017]
- Zn2+ (complete inhibition at 4 mM); Solanum lycopersicum [Hauser 2001]
- Zn2+ (inhibitory effect at 1 mM); Plasmodium falciparum [Ragheb 2009]
- Zn2+ (strong); Escherichia coli [Graham 2005]
- Zn2+ (the Zn2+ ion has high affinity for APPro and inhibits the hydrolysis reaction by occupying a third metal binding site); Pseudomonas aeruginosa [Peng 2017]

Ki:
- 0.00126 mM for (2S,3R)-3-amino-2-hydroxy-4-phenylbutanoyl-L-Pro-L-Phe-OMe (pH 7.4, 30°C); Escherichia coli [Stockel-Maschek 2005]
- 0.0026 mM for (2S,3R)-3-amino-2-hydroxy-4-phenylbutanoyl-L-Pro-OMe (pH 7.4, 30°C); Escherichia coli [Stockel-Maschek 2005]
- 0.0043 mM for (2S,3R)-3-amino-5-methyl-1-oxo-1-(1,3-thiazolidin-3-yl)hexan-2-ol (pH 7.4, 30°C); Rattus norvegicus [Stockel-Maschek 2005]
- 0.014 mM for (2S,3R)-3-amino-2-hydroxy-4-phenylbutanoyl-L-Pro (pH 7.4, 30°C); Escherichia coli [Stockel-Maschek 2005]
- 0.014 mM for (2S,3R)-3-amino-2-hydroxy-5-methylhexanoyl-thiazolidide (pH 7.4, 30°C); Escherichia coli [Stockel-Maschek 2005]
- 0.016 mM for (2R,3S)-3-amino-2-hydroxy-4-phenylbutanoyl-L-Pro (pH 7.4, 30°C); Escherichia coli [Stockel-Maschek 2005]
- 0.0198 mM for (2S,3R)-3-amino-2-hydroxy-4-phenylbutanoyl pyrrolidide (pH 7.4, 30°C); Escherichia coli [Stockel-Maschek 2005]
- 0.0229 mM for (2S,3R)-3-amino-5-methyl-1-oxo-1-(1,3-thiazolidin-3-yl)hexan-2-ol (pH 7.4, 30°C); Escherichia coli [Stockel-Maschek 2005]
- 0.024 mM for (2S,3R)-3-amino-2-hydroxy-4-phenylbutanoyl-L-Pro-OMe (pH 7.4, 30°C); Rattus norvegicus [Stockel-Maschek 2005]
- 0.027 mM for (2S,3R)-3-amino-1-oxo-4-phenyl-1-(1,3-thiazolidin-3-yl)butan-2-ol (pH 7.4, 30°C); Rattus norvegicus [Stockel-Maschek 2005]
- 0.0282 mM for (2R,3S)-3-amino-1-oxo-4-phenyl-1-(1,3-thiazolidin-3-yl)butan-2-ol (pH 7.4, 30°C); Escherichia coli [Stockel-Maschek 2005]
- 0.0307 mM for (2S,3R)-3-amino-1-oxo-4-phenyl-1-(1,3-thiazolidin-3-yl)butan-2-ol (pH 7.4, 30°C); Escherichia coli [Stockel-Maschek 2005]
- 0.032 mM for (2S,3R)-3-amino-2-hydroxy-4-phenylbutanoyl-L-Pro (pH 7.4, 30°C); Rattus norvegicus [Stockel-Maschek 2005]
- 0.037 mM for (2S,3R)-3-amino-2-hydroxy-4-phenylbutanoyl pyrrolidide (pH 7.4, 30°C); Rattus norvegicus [Stockel-Maschek 2005]
- 0.057 mM for (2S,3R)-3-amino-2-hydroxy-4-phenylbutanoyl-L-Pro-L-Phe-OMe (pH 7.4, 30°C); Rattus norvegicus [Stockel-Maschek 2005]
- 0.0603 mM for (2R,3R)-3-amino-1-oxo-4-phenyl-1-(1,3-thiazolidin-3-yl)butan-2-ol (pH 7.4, 30°C); Escherichia coli [Stockel-Maschek 2005]
- 0.0789 mM for (2R,3S)-3-amino-1-oxo-4-phenyl-1-(1,3-thiazolidin-3-yl)butan-2-ol (pH 7.4, 30°C); Rattus norvegicus [Stockel-Maschek 2005]
- 0.11 mM for (2S,3R)-3-amino-2-hydroxy-5-methylhexanoyl-thiazolidide (pH 7.4, 30°C); Rattus norvegicus [Stockel-Maschek 2005]
- 0.12 mM for (2R,3S)-3-amino-2-hydroxy-4-phenylbutanoyl-L-Pro (pH 7.4, 30°C); Rattus norvegicus [Stockel-Maschek 2005]
- 0.158 mM for (2S,3S)-3-amino-2-hydroxy-4-phenylbutanoyl-L-Pro-OMe (pH 7.4, 30°C); Escherichia coli [Stockel-Maschek 2005]
- 0.19 mM for (2R,3R)-3-amino-2-hydroxy-4-phenylbutanoyl-L-Pro (pH 7.4, 30°C); Escherichia coli [Stockel-Maschek 2005]
- 0.269 mM for (2R,3R)-3-amino-1-oxo-4-phenyl-1-(1,3-thiazolidin-3-yl)butan-2-ol (pH 7.4, 30°C); Rattus norvegicus [Stockel-Maschek 2005]
- 0.854 mM for (2S,3S)-3-amino-2-hydroxy-4-phenylbutanoyl-L-Pro-OMe (pH 7.4, 30°C); Rattus norvegicus [Stockel-Maschek 2005]
- 2.1 mM for (2R,3R)-3-amino-2-hydroxy-4-phenylbutanoyl-L-Pro (pH 7.4, 30°C); Rattus norvegicus [Stockel-Maschek 2005]
- 5 mM for Tyr-Ala-Ala (pH 7.5, 40°C); Saccharomyces cerevisiae [Singh 2019]

References:
[Yoshimoto 1988a] Yoshimoto, T.; Murayama, N.; Tsuru, D. A novel assay method for aminopeptidase P and partial purification of two types of the enzyme in Escherichia coli (1988), Agric. Biol. Chem., 52, 1957-1963.
[Yoshimoto 1988b] Yoshimoto, T.; Murayama, N.; Honda, T.; Tone, H.; Tsuru, D. Cloning and expression of aminopeptidase P gene from Escherichia coli HB101 and characterization of expressed enzyme (1988), J. Biochem., 104, 93-97.
[Lasch 1988] Lasch, J.; Koelsch, R.; Steinmetzer, T.; Neumann, U.; Demuth, H.U. Enzymic properties of intestinal aminopeptidase P: a new continuous assay (1988), FEBS Lett., 227, 171-174.
[Ryan 1992] Ryan, J.W.; Valido, F.; Berryer, P.; Chung, A.Y.K.; Ripka, J.E. Purification and characterization of guinea pig serum aminoacylproline hydrolase (aminopeptidase P) (1992), Biochim. Biophys. Acta, 1119, 140-147.
[Achstetter 1983] Achstetter, T.; Ehmann, C.; Wolf, D.H. Proteolysis in eucaryotic cells: aminopeptidases and dipeptidyl aminopeptidases of yeast revisited (1983), Arch. Biochem. Biophys., 226, 292-305.
[Mc Donnell 1997] Mc Donnell, M.; Fitzgerald, R.; Fhaolain, I.N.; Jennings, P.V.; O'Cuinn, G. Purification and characterization of aminopeptidase P from Lactococcus lactis subsp. cremoris (1997), J. Dairy Res., 64, 399-407.
[Yaron 1970] Yaron, A.; Berger, A. Aminopeptidase-P (1970), Methods Enzymol., 19, 521-534.
[Yaron 1968] Yaron, A.; Mlynar, D. Aminopeptidase-P (1968), Biochem. Biophys. Res. Commun., 32, 658-663.
[Fleminger 1982] Fleminger, G.; Carmel, A.; Goldenberg, D.; Yaron, A. Fluorogenic substrates for bacterial aminopeptidase P and its analogs detected in human serum and calf lung (1982), Eur. J. Biochem., 125, 609-615.
[Orawski 1995] Orawski, A.T.; Simmons, W.H. Purification and properties of membrane-bound aminopeptidase P from rat lung (1995), Biochemistry, 34, 11227-11236.
[Hooper 1990] Hooper, N.M.; Hryszko, J.; Turner, A.J. Purification and characterization of pig kidney aminopeptidase P. A glycosyl-phosphatidylinositol-anchored ectoenzyme (1990), Biochem. J., 267, 509-515.
[Simmons 1992] Simmons, W.H.; Orawski, A.T. Membrane-bound aminopeptidase P from bovine lung. Its purification, properties, and degradation of bradykinin (1992), J. Biol. Chem., 267, 4897-4903.
[Harbeck 1991] Harbeck, H.T.; Mentlein, R. Aminopeptidase P from rat brain. Purification and action on bioactive peptides (1991), Eur. J. Biochem., 198, 451-458.
[Lloyd 1996] Lloyd, G.S.; Hryszko, J.; Hooper, N.M.; Turner, A.J. Inhibition and metal ion activation of pig kidney aminopeptidase P. Dependence on nature of substrate (1996), Biochem. Pharmacol., 52, 229-236.
[Orawski 1987] Orawski, A.T.; Susz, J.P.; Simmons, W.H. Aminopeptidase P from bovine lung: solubilization, properties, and potential role in bradykinin degradation (1987), Mol. Cell. Biochem., 75, 123-132.
[Vanhoof 1992] Vanhoof, G.; de Block, J.; de Meester, I.; Scharpe, S.; de Potter, W.P. Localization and characterization of aminopeptidase P in bovine adrenal medulla (1992), Neurochem. Int., 21, 203-208.
[Matsumoto 1995] Matsumoto, H.; Erickson, R.H.; Kim, Y.S. Localization and characterization of rat small intestinal aminopeptidase P and its role in prolyl peptide digestion (1995), J. Nutr. Biochem., 6, 104-110.
[St๖ckel 1997] St๖ckel, A.; Stiebitz, B.; Neubert, K. Specific inhibitors of aminopeptidase P. Peptides and pseudopeptides of 2-hydroxy-3-amino acids (1997), Adv. Exp. Med. Biol., 421, 31-35.
[Cottrell 2000a] Cottrell, G.S.; Hooper, N.M.; Turner, A.J. Cloning, expression, and characterization of human cytosolic aminopeptidase P: a single manganese(II)-dependent enzyme (2000), Biochemistry, 39, 15121-15128.
[Wolfrum 2001] Wolfrum, S.; Richardt, G.; Dominiak, P.; Katus, H.A.; Dendorfer, A. Apstatin, a selective inhibitor of aminopeptidase P, reduces myocardial infarct size by a kinin-dependent pathway (2001), Br. J. Pharmacol., 134, 370-374.
[Laurent 2001] Laurent, V.; Brooks, D.R.; Coates, D.; Isaac, R.E. Functional expression and characterization of the cytoplasmic aminopeptidase P of Caenorhabditis elegans (2001), Eur. J. Biochem., 268, 5430-5438.
[Kulkarni 2002] Kulkarni, G.V.; Deobagkar, D.D. A cytosolic form of aminopeptidase P from Drosophila melanogaster: molecular cloning and characterization (2002), J. Biochem., 131, 445-452.
[Hauser 2001] Hauser, F.; Strassner, J.; Schaller, A. Cloning, expression, and characterization of tomato (Lycopersicon esculentum) aminopeptidase P (2001), J. Biol. Chem., 276, 31732-31737.
[Kim 2000] Kim, K.S.; Kumar, S.; Simmons, W.H.; Brown, N.J. Inhibition of aminopeptidase P potentiates wheal response to bradykinin in angiotensin-converting enzyme inhibitor-treated humans (2000), J. Pharmacol. Exp. Ther., 292, 295-298.
[Graham 2004] Graham, S.C.; Maher, M.J.; Simmons, W.H.; Freeman, H.C.; Guss, J.M. Structure of Escherichia coli aminopeptidase P in complex with the inhibitor apstatin (2004), Acta Crystallogr. Sect. D, D60, 1770-1779.
[Molinaro 2005] Molinaro, G.; Carmona, A.K.; Juliano, M.A.; Juliano, L.; Malitskaya, E.; Yessine, M.A.; Chagnon, M.; Lepage, Y.; Simmons, W.H.; Boileau, G.; Adam, A. Human recombinant membrane-bound aminopeptidase P: production of a soluble form and characterization using novel, internally quenched fluorescent substrates (2005), Biochem. J., 385, 389-397.
[Graham 2005] Graham, S.C.; Bond, C.S.; Freeman, H.C.; Guss, J.M. Structural and functional implications of metal ion selection in aminopeptidase P, a metalloprotease with a dinuclear metal center (2005), Biochemistry, 44, 13820-13836.
[Graham 2006] Graham, S.C.; Lilley, P.E.; Lee, M.; Schaeffer, P.M.; Kralicek, A.V.; Dixon, N.E.; Guss, J.M. Kinetic and crystallographic analysis of mutant Escherichia coli aminopeptidase P: insights into substrate recognition and the mechanism of catalysis (2006), Biochemistry, 45, 964-975.
[Stockel-Maschek 2005] Stockel-Maschek, A.; Stiebitz, B.; Koelsch, R.; Neubert, K. Novel 3-amino-2-hydroxy acids containing protease inhibitors. Part 1: Synthesis and kinetic characterization as aminopeptidase P inhibitors (2005), Bioorg. Med. Chem., 13, 4806-4820.
[Sakamoto 2005] Sakamoto, K.; Sugimoto, K.; Sudoh, T.; Fujimura, A. Different effects of imidapril and enalapril on aminopeptidase P activity in the mouse trachea (2005), Hypertens. Res., 28, 243-247.
[Li 2008] Li, X.; Lou, Z.; Li, X.; Zhou, W.; Ma, M.; Cao, Y.; Geng, Y.; Bartlam, M.; Zhang, X.C.; Rao, Z. Structure of human cytosolic X-prolyl aminopeptidase: a double Mn(II)-dependent dimeric enzyme with a novel three-domain subunit (2008), J. Biol. Chem., 283, 22858-22866.
[La Corte 2008] La Corte, A.L.; Carter, A.M.; Turner, A.J.; Grant, P.J.; Hooper, N.M. The bradykinin-degrading aminopeptidase P is increased in women taking the oral contraceptive pill (2008), J. Renin Angiotensin Aldosterone Syst., 9, 221-225.
[Ragheb 2009] Ragheb, D.; Bompiani, K.; Dalal, S.; Klemba, M. Evidence for catalytic roles for Plasmodium falciparum aminopeptidase P in the food vacuole and cytosol (2009), J. Biol. Chem., 284, 24806-24815.
[Stressler 2012] Stressler, T.; Eisele, T.; Schlayer, M.; Fischer, L. Production, active staining and gas chromatography assay analysis of recombinant aminopeptidase P from Lactococcus lactis ssp. lactis DSM 20481 (2012), AMB Express, 2, 39.
[Juarez-Montiel 2014] Juarez-Montiel, M.; Ibarra, J.A.; Chavez-Camarillo, G.; Hernandez-Rodriguez, C.; Villa-Tanaca, L. Molecular cloning and heterologous expression in Pichia pastoris of X-prolyl-dipeptidyl aminopeptidase from basidiomycete Ustilago maydis (2014), Appl. Biochem. Biotechnol., 172, 2530-2539.
[Nandan 2014] Nandan, A.S.; Nampoothiri, K.M. Unveiling aminopeptidase P from Streptomyces lavendulae: molecular cloning, expression and biochemical characterization (2014), Enzyme Microb. Technol., 55, 7-13.
[Drinkwater 2016] Drinkwater, N.; Sivaraman, K.K.; Bamert, R.S.; Rut, W.; Mohamed, K.; Vinh, N.B.; Scammells, P.J.; Drag, M.; McGowan, S. Structure and substrate fingerprint of aminopeptidase P from Plasmodium falciparum (2016), Biochem. J., 473, 3189-3204 .
[Banu 2015] Banu, S.K.; Stanley, J.A.; Sivakumar, K.K.; Arosh, J.A.; Barhoumi, R.; Burghardt, R.C. Identifying a novel role for X-prolyl aminopeptidase (Xpnpep) 2 in CrVI-induced adverse effects on germ cell nest breakdown and follicle development in rats (2015), Biol. Reprod., 92, 67 .
[Baik 2018] Baik, A.S.; Mironov, K.S.; Arkhipov, D.V.; Piotrovskii, M.S.; Pojidaeva, E.S. Characterization of aminopeptidase P from the unicellular cyanobacterium Synechocystis sp. PCC6803 (2018), Dokl. Biochem. Biophys., 481, 190-194 .
[Singh 2019] Singh, R.; Goyal, V.D.; Kumar, A.; Sabharwal, N.S.; Makde, R.D. Crystal structures and biochemical analyses of intermediate cleavage peptidase role of dynamics in enzymatic function (2019), FEBS Lett., 593, 443-454 .
[Iyer 2015] Iyer, S.; La-Borde, P.J.; Payne, K.A.; Parsons, M.R.; Turner, A.J.; Isaac, R.E.; Acharya, K.R. Crystal structure of X-prolyl aminopeptidase from Caenorhabditis elegans A cytosolic enzyme with a di-nuclear active site (2015), FEBS open bio, 5, 292-302 .
[Giannoglou 2018] Giannoglou, M.; Alexandrakis, Z.; Stavros, P.; Katsaros, G.; Katapodis, P.; Nounesis, G.; Taoukis, P. Effect of high pressure on structural modifications and enzymatic activity of a purified X-prolyl dipeptidyl aminopeptidase from Streptococcus thermophilus (2018), Food Chem., 248, 304-311 .
[Peng 2017] Peng, C.T.; Liu, L.; Li, C.C.; He, L.H.; Li, T.; Shen, Y.L.; Gao, C.; Wang, N.Y.; Xia, Y.; Zhu, Y.B.; Song, Y.J.; Lei, Q.; Yu, L.T.; Bao, R. Structure-function relationship of aminopeptidase P from Pseudomonas aeruginosa (2017), Front. Microbiol., 8, 2385 .
[Matsushita-Morita 2017] Matsushita-Morita, M.; Tada, S.; Suzuki, S.; Hattori, R.; Kusumoto, K.I. Enzymatic characterization of a novel Xaa-Pro aminopeptidase XpmA from Aspergillus oryzae expressed in Escherichia coli (2017), J. Biosci. Bioeng., 124, 534-541 .
[Yang 2016] Yang, M.; Zheng, J.; Jia, H.; Song, M. Functional characterization of X-prolyl aminopeptidase from Toxoplasma gondii (2016), Parasitology, 143, 1443-1449 .
[Chang 2018] Chang, H.C.; Kung, C.C.; Chang, T.T.; Jao, S.C.; Hsu, Y.T.; Li, W.S. Investigation of the proton relay system operative in human cystosolic aminopeptidase P (2018), PLoS ONE, 13, e0190816 .